Organism: Lactobacillaceae
Source: RegPrecise 3
Regulator type: Transcription factor
Genomes: Pediococcus pentosaceus ATCC 25745 (6 genes); Lactobacillus sakei subsp. sakei 23K (7 genes); Lactobacillus brevis ATCC 367 (6 genes)
Most common sites: AAATGAAACATGTTTCATGA, AAATGGAACAAAATACACAT, GAATGAAACATGTGTCACCA

Regulated gene orthologs, most conserved first:
- ptcA (Putrescine carbamoyltransferase (EC 2.1.3.6)): 3 of 3 genomes (PEPE_0189, LSA0067, LVIS_2210)
- aguD (Agmatine/putrescine antiporter, associated with agmatine catabolism): 3 of 3 genomes (PEPE_0190, LSA0068, LVIS_2209)
- aguA1 (Agmatine deiminase (EC 3.5.3.12)): 3 of 3 genomes (PEPE_0191, LSA0070, LVIS_2208)
- aguC (Carbamate kinase (EC 2.7.2.2)): 3 of 3 genomes (PEPE_0192, LSA0071, LVIS_2207)
- aguA2 (Agmatine deiminase (EC 3.5.3.12)): 3 of 3 genomes (PEPE_0193, LSA0072, LVIS_2206)
- aguR (Predicted agmatine utilization transcriptional regulator AguR, RpiR family): 3 of 3 genomes (PEPE_0194, LSA0073, LVIS_2205)

Regulog: AguR - Lactobacillaceae
Biological process: Agmatine utilization
Regulator family: RpiR
